Riboflavin metabolism in Acinetobacter baumannii ATCC 19606 = CIP 70.34 = JCM 6841
Subsystem of Curated model of A. baumannii ATCC 19606 (BioModels MODEL2406250008), a genome-scale metabolic model of Acinetobacter baumannii ATCC 19606 = CIP 70.34 = JCM 6841. It holds 10 reactions and 8 genes.

1. GTP 7,8-8,9-dihydrolase (diphosphate-forming) (R00425), EC 3.5.4.25
   GTP + 3 H2O -> 2,5-Diamino-6-(5-phospho-D-ribosylamino)pyrimidin-4(3H)-one + Formate + Diphosphate  (cytoplasm)
   Genes: PROKKA_01287 or PROKKA_01535

2. 2,5-Diamino-6-hydroxy-4-(5-phosphoribosylamino)-pyrimidine 2-aminohydrolase (R03459), EC 3.5.4.26
   2,5-Diamino-6-(5-phospho-D-ribosylamino)pyrimidin-4(3H)-one + H2O -> 5-Amino-6-(5'-phosphoribosylamino)uracil + Ammonia  (cytoplasm)
   Genes: PROKKA_00901

3. 5-amino-6-(5-phosphoribitylamino)uracil:NADP+ 1'-oxidoreductase (R03458), EC 1.1.1.193
   5-Amino-6-(5'-phosphoribosylamino)uracil + NADPH + H+ -> 5-Amino-6-(5'-phospho-D-ribitylamino)uracil + NADP+  (cytoplasm)
   Genes: PROKKA_00901

4. phosphatase (R07280), EC 3.1.3.-
   5-Amino-6-(5'-phospho-D-ribitylamino)uracil + H2O -> 5-Amino-6-(1-D-ribitylamino)uracil + Orthophosphate  (cytoplasm)

5. 5-amino-6-(D-ribitylamino)uracil butanedionetransferase (R04457), EC 2.5.1.78
   L-3,4-Dihydroxybutan-2-one 4-phosphate + 5-Amino-6-(1-D-ribitylamino)uracil -> 6,7-Dimethyl-8-(D-ribityl)lumazine + Orthophosphate + 2 H2O  (cytoplasm)
   Genes: PROKKA_01288

6. 6,7-Dimethyl-8-(1-D-ribityl)lumazine:6,7-dimethyl-8-(1-D-ribityl)lumazine 2,3-butanediyltransferase (R00066), EC 2.5.1.9
   2 6,7-Dimethyl-8-(D-ribityl)lumazine -> Riboflavin + 5-Amino-6-(1-D-ribitylamino)uracil  (cytoplasm)
   Genes: PROKKA_00899

7. ATP:riboflavin 5'-phosphotransferase (R00549), EC 2.7.1.26
   Riboflavin + ATP -> FMN + ADP  (cytoplasm)
   Genes: PROKKA_01104

8. ATP:FMN adenylyltransferase (R00161), EC 2.7.7.2
   FMN + ATP -> FAD + Diphosphate  (cytoplasm)
   Genes: PROKKA_01104

9. FMNH2:NADP+ oxidoreductase (R05706), EC 1.5.1.38, 1.5.1.39, 1.5.1.-
   NADP+ + Reduced FMN <-> NADPH + FMN + H+  (cytoplasm)
   Genes: PROKKA_01203

10. D-ribulose 5-phosphate formate-lyase (L-3,4-dihydroxybutan-2-one 4-phosphate-forming) (R07281), EC 4.1.99.12
   D-Ribulose 5-phosphate -> L-3,4-Dihydroxybutan-2-one 4-phosphate + Formate  (cytoplasm)
   Genes: PROKKA_01287 or PROKKA_00372